THUMPD2-TRM112 methyltransferase complex
Organism: Homo sapiens
Complex Portal accession: CPX-2852
Assembly: Heterodimer

Probable S-adenosylmethionine-dependent methyltransferase.

Properties: TRMT112 binding stabilises its partner methyltransferase while also enhancing substrate binding.

Gene Ontology: RNA methylation (GO:0001510); nucleus (GO:0005634); RNA methyltransferase activity (GO:0008173); methyltransferase complex (GO:0034708)

Components:
1. S-adenosyl-L-methionine zwitterion (CHEBI:59789), 1 copy
2. THUMPD2 (U6 snRNA (guanine-N(2))-methyltransferase THUMPD2, UniProt Q9BTF0), 1 copy
3. TRMT112 (Multifunctional methyltransferase subunit TRM112-like protein, UniProt Q9UI30), 1 copy

EC: 2.1.1
hu.MAP: huMAP3_11540.1
Evidence: physical interaction evidence used in manual assertion (ECO:0000353); intact:EBI-30812709
References: PMID 34948388